MNXR171668: reaction in the MetaNetX namespace

Reaction: an inositol-1-phospho-N-(2-hydroxy-very-long-chain fatty acyl)-4R-hydroxysphingoid base (MNXM1089573) + GDP-alpha-D-mannose (MNXM1104188) = an alpha-D-mannosyl-(1<->6)-1D-myo-inositol-1-phospho-N-(2-hydroxy-very-long-chain fatty acyl)-(R)-4-hydroxysphingoid base (MNXM1089574) + GDP (MNXM1103285) + H(+) (MNXM1)
Mass and charge balanced.
Compounds:
- an inositol-1-phospho-N-(2-hydroxy-very-long-chain fatty acyl)-4R-hydroxysphingoid base (MNXM1089573; chebi:144720), C12H21NO13P*2, charge -1, SMILES [*]C(O)C(=O)N[C@@H](COP(=O)([O-])O[C@@H]1[C@H](O)[C@H](O)[C@@H](O)[C@H](O)[C@H]1O)[C@H](O)[C@@H]([*])O
- GDP-alpha-D-mannose (MNXM1104188; chebi:57527), C16H23N5O16P2, charge -2, SMILES NC1=NC2=C(N=CN2[C@@H]2O[C@H](COP(=O)([O-])OP(=O)([O-])O[C@H]3O[C@H](CO)[C@@H](O)[C@H](O)[C@@H]3O)[C@@H](O)[C@H]2O)C(=O)N1
- an alpha-D-mannosyl-(1<->6)-1D-myo-inositol-1-phospho-N-(2-hydroxy-very-long-chain fatty acyl)-(R)-4-hydroxysphingoid base (MNXM1089574; chebi:155932), C18H31NO18P*2, charge -1, SMILES [*]C(O)C(=O)N[C@@H](COP(=O)([O-])O[C@@H]1[C@H](O)[C@H](O)[C@@H](O)[C@H](O)[C@H]1O[C@H]1O[C@H](CO)[C@@H](O)[C@H](O)[C@@H]1O)[C@H](O)[C@@H]([*])O
- GDP (MNXM1103285; chebi:58189), C10H12N5O11P2, charge -3, SMILES NC1=NC2=C(N=CN2[C@@H]2O[C@H](COP(=O)([O-])OP(=O)([O-])[O-])[C@@H](O)[C@H]2O)C(=O)N1
- H(+) (MNXM1; mnx:PROTON), H, charge 1, SMILES [H+]

The same reaction in each source database:
- Rhea 61496: an inositol-1-phospho-N-(2-hydroxy-very-long-chain fatty acyl)-4R-hydroxysphingoid base + GDP-alpha-D-mannose = an alpha-D-mannosyl-(1<->6)-1D-myo-inositol-1-phospho-N-(2-hydroxy-very-long-chain fatty acyl)-(R)-4-hydroxysphingoid base + GDP + H(+)
